2-(beta-(3-iodo-4-hydroxyphenyl)ethylaminomethyl)tetralone
Rattus norvegicus, Comparative Toxicogenomics Database, MeSH C048008

2-(beta-(3-iodo-4-hydroxyphenyl)ethylaminomethyl)tetralone binds to protein:
- Adra1a, Adra1b, Adra1d (PMID 9639061)
